# insulin-like growth factor 1 receptor
KEGG ortholog K05087
Symbol: IGF1R, CD221
EC: 2.7.10.1

[Pathways]
  EGFR tyrosine kinase inhibitor resistance (map01521)
  Endocrine resistance (map01522)
  MAPK signaling pathway (map04010)
  Ras signaling pathway (map04014)
  Rap1 signaling pathway (map04015)
  HIF-1 signaling pathway (map04066)
  FoxO signaling pathway (map04068)
  Hormone signaling (map04081)
  Oocyte meiosis (map04114)
  Autophagy - animal (map04140)
  Endocytosis (map04144)
  mTOR signaling pathway (map04150)
  PI3K-Akt signaling pathway (map04151)
  AMPK signaling pathway (map04152)
  Longevity regulating pathway (map04211)
  Longevity regulating pathway - multiple species (map04213)
  Focal adhesion (map04510)
  Integrin signaling (map04518)
  Cadherin signaling (map04519)
  Adherens junction (map04520)
  Signaling pathways regulating pluripotency of stem cells (map04550)
  Long-term depression (map04730)
  map04900 (map04900)
  Ovarian steroidogenesis (map04913)
  Progesterone-mediated oocyte maturation (map04914)
  Pathways in cancer (map05200)
  Transcriptional misregulation in cancer (map05202)
  Proteoglycans in cancer (map05205)
  Glioma (map05214)
  Prostate cancer (map05215)
  Melanoma (map05218)
  Breast cancer (map05224)
  Hepatocellular carcinoma (map05225)

[Diseases]
  Malignant pleural mesothelioma (H00015)
  Hepatocellular carcinoma (H00048)
  Synovial sarcoma (H00050)
  Growth delay due to insulin-like growth factor I resistance (H01274)

[Functional classification]
  KEGG Orthology (KO) > Brite Hierarchies > Protein families: metabolism > Protein kinases
  KEGG Orthology (KO) > Brite Hierarchies > Protein families: signaling and cellular processes > CD molecules
  Enzymes > 2. Transferases > 2.7  Transferring phosphorus-containing groups > 2.7.10  Protein-tyrosine kinases > 2.7.10.1  receptor protein-tyrosine kinase
  Protein kinases > Receptor tyrosine kinases (RTK) > INSR family [OT]
  CD molecules > Proteins

[Genes in model organisms]
  Homo sapiens (human): IGF1R
  Mus musculus (house mouse): Igf1r
  Drosophila melanogaster (fruit fly): InR
  Rattus norvegicus (rat): Igf1r
  Danio rerio (zebrafish): igf1ra, igf1rb

[Cross-references]
  GO: 0005010 0031994

[References]
  Kasuya J et al. Characterization of human placental insulin-like growth factor-I/insulin hybrid receptors by protein microsequencing and purification. Biochemistry 32:13531-6 (1993) PMID:8257688
  Ullrich A et al. Insulin-like growth factor I receptor primary structure: comparison with insulin receptor suggests structural determinants that define functional specificity. EMBO J 5:2503-12 (1986) PMID:2877871
  Siddle K et al. Specificity in ligand binding and intracellular signalling by insulin and insulin-like growth factor receptors. Biochem Soc Trans 29:513-25 (2001) doi:10.1042/bst0290513
